Drug group: Melitracen
KEGG drug group DG00938

Class:
* Neuropsychiatric agent
* DG01730  Non-selective monoamine reuptake inhibitor
* DG01728  Tricyclic antidepressant

Members:
* D08171  Melitracen (INN)
* D01110  Melitracen hydrochloride (JAN/USAN)

Comment:
* ATC code: N06AA14
